Ortholog: GTP-binding protein YPT11
KEGG ortholog K17977
Symbol: YPT11

[Functional classification]
  KEGG Orthology (KO) > Brite Hierarchies > Protein families: genetic information processing > Mitochondrial biogenesis
  Mitochondrial biogenesis > Mitochondrial quality control factors > Mitochondrial dynamics > Retention of mitochondria

[Genes in model organisms]
  Saccharomyces cerevisiae (budding yeast): YPT11

[Cross-references]
  COG: COG1100

[References]
  Itoh T et al. Mmr1p is a mitochondrial factor for Myo2p-dependent inheritance of mitochondria in the budding yeast. EMBO J 23:2520-30 (2004) doi:10.1038/sj.emboj.7600271
